N-acetylmuramate degradation in Synechococcus sp. (strain JA-2-3B'a(2-13)) (Cyanobacteria bacterium Yellowstone B-Prime)

Class: Amino-sugar metabolism

Member: N-acetylmuramic acid 6-phosphate etherase, gene murQ (CYB_1018), UniProt Q2JMP1, EC 4.2.1.126
  N-acetyl-D-muramate 6-phosphate + H2O = N-acetyl-D-glucosamine 6-phosphate + (R)-lactate [RHEA:26410]
  Function: Specifically catalyzes the cleavage of the D-lactyl ether substituent of MurNAc 6-phosphate, producing GlcNAc 6-phosphate and D-lactate.
  Evidence for the pathway: by sequence model
